ADAM17, A Key Player of Cardiac Inflammation and Fibrosis in Heart Failure Development During Chronic Catecholamine Stress
ADAM17, A Key Player of Cardiac Inflammation and Fibrosis in Heart Failure Development During Chronic Catecholamine Stress. Joseph Adu-Amankwaah, et al. Front Cell Dev Biol. 2021;9:732952. PMC8710811, F4

Schematic illustration of the fibrotic role of sAREG, a substrate of ADAM17. After the proteolytic process of ADAM17, sAREG can activate EGFR, which is widely expressed on cardiac cells. The binding of sAREG to EGFR causes the receptor to undergo a conformational change known as “Dimerization,” resulting in homo- or heterodimers formation. This precedes an intracellular domain activation in its tyrosine residues by phosphorylation, promoting these same residues’ autophosphorylation in their homolog. Autophosphorylation of EGFR can activate it to induce the JAK/STAT pathway, leading to an increase in gene and protein expression of fibroblasts and pro-fibrotic factors such as TGF-β. Elevated fibroblasts can result in fibroblast activation, both mechanically by altered activation patterns and chemically by inflammatory mediators. Activated fibroblasts are transformed into myofibroblasts by TGF-β. Myofibroblasts are not present in normal cardiac tissue unless during cardiac injury and can induce pathological ECM remodeling, which characterizes cardiac fibrosis via the expression of α-SMA, collagen synthesis, and secretion of MMPs.

Automatic matches of the figure's words to Homo sapiens gene names (unchecked): TNF, IL6, EGFR, COL6A1, COL6A2, COL6A3, COL6A5, COL6A6, COL7A1, COL8A1, COL8A2, COL9A1, COL9A2, COL9A3, COL10A1, COL11A1, COL11A2, COL12A1, COL13A1, COL14A1, COL15A1, COL16A1, COL17A1, COL18A1, COL19A1, COL20A1, COL21A1, COL22A1, COL23A1, COL24A1, COL25A1, COL26A1, COL27A1, COL28A1, COL1A1, COL1A2, COL4A1, COL4A2, COL4A3, COL4A4, COL4A5, COL4A6, COL5A1, COL5A2, COL5A3, ACTA1, MMP1, MMP2, MMP3, MMP7, MMP8, MMP9, MMP10, MMP11, MMP12, MMP13, MMP14, MMP15, MMP16, MMP17, MMP19, MMP20, MMP21, MMP23B, MMP24, MMP25, MMP26, MMP27, MMP28, TGFB1, TGFB2, TGFB3, JAK1, JAK2, JAK3, TYK2, SOAT1, STAT1, STAT2, STAT3, STAT4, STAT6, STAT5A, STAT5B
